Binding of inhibitor to mitochondrial complex IV
Key event 1654, AOP-Wiki

Level of organisation: Molecular
Downstream events: Mitochondrial Complex IV inhibition

Part of:
- Mitochondrial complex inhibition leading to liver injury (AOP 273, as molecular initiating event)